SLC25A6: innate immunity interactions
Curated in InnateDB. Organism: Homo sapiens.

- ADRB2 interacts with SLC25A6 (physical association). coimmunoprecipitation, epithelial cell, embryonic kidney cell line, PMID 23798571; affinity chromatography technology, PMID 23798571
- AP2B1 interacts with SLC25A6 (physical association). two hybrid, PMID 25416956
- SLC25A6 interacts with KRT31 (physical association). two hybrid, PMID 25416956
- SLC25A6 interacts with LZTS2 (physical association). two hybrid, PMID 25416956
- SLC25A6 interacts with MID2 (physical association). two hybrid, PMID 25416956
- SLC25A6 interacts with MTUS2 (physical association). two hybrid, PMID 21516116; two hybrid, PMID 25416956
- SLC25A6 interacts with TEKT4 (physical association). two hybrid, PMID 25416956
- SLC25A6 interacts with TRAF1 (physical association). two hybrid, PMID 25416956
- SLC25A6 interacts with TRIM23 (physical association). two hybrid, PMID 25416956
- SLC25A6 interacts with TRIP6 (physical association). two hybrid, PMID 25416956
- SMAD2 interacts with SLC25A6 (physical association). tandem affinity purification, keratinocyte, keratinocyte cell line, PMID 18729074; affinity chromatography technology, PMID 18729074